Wnt therapy for bone loss: golden goose or Trojan horse?
Wnt therapy for bone loss: golden goose or Trojan horse?. Greg H. Enders. J Clin Invest. 2009 Apr 1;119(4):758-760. PMC2662580, Figure 1

Wnt ligands bind to transmembrane receptors of the Frizzled family. Secreted factors such as WIFs and SFRPs compete with Wnt ligands for binding. Activated receptor signals through Dishevelled and Casein kinase 1 (CK1) to a protein complex containing glycogen synthase kinase–3 (GSK3), axis inhibition protein 1 (Axin), and APC. The APC complex constitutively directs β-catenin ubiquitination and degradation. The Wnt signal inhibits the APC complex, leading to β-catenin stabilization and accumulation in the nucleus. Nuclear β-catenin binds T cell factor (Tcf) transcription factors to drive expression of genes such as c-Myc and Cyclin D1 that support cell growth, proliferation, and survival. Oncogenes are shown in green; tumor suppressor genes are shown in red. In this issue of the JCI, Kansara et al. provide evidence that WIF1 is a tumor suppressor and that epigenetic silencing of WIF1 accelerates osteosarcomagenesis ().

Possible Homo sapiens genes, matched automatically to the figure's text: WIF1, WNT1, APC, CTNNB1, CCND1
